Organism: Salmonella choleraesuis (strain SC-B67)

Sub-pathway: dTMP from thymine
Step 1 of 2: Thymidine phosphorylase, gene deoA (SCH_4416), UniProt Q57G40, EC 2.4.2.4
  thymidine + phosphate = 2-deoxy-alpha-D-ribose 1-phosphate + thymine [RHEA:16037]
  Evidence for the pathway: by sequence model

Pathway: dTMP biosynthesis via salvage pathway (pyrimidine metabolism) in Salmonella choleraesuis (strain SC-B67).
